MNXR119722: reaction in the MetaNetX namespace

Reaction: L-leucine (MNXM1106761) + demethylarginomycin (MNXM148206) + ATP (MNXM3) = L-leucyl-demethylarginomycin (MNXM148315) + H(+) (MNXM1) + ADP (MNXM40333) + phosphate (MNXM9)
Mass and charge balanced.
EC numbers: 6.3.2

The same reaction in each source database:
- MetaCyc RXN-15934: demethylarginomycin + L-leucine + ATP => L-leucyl-demethylarginomycin + ADP + phosphate + H+
- ModelSEED rxn46413: ATP + L-Leucine + demethylarginomycin = ADP + Phosphate + H+ + L-leucyl-demethylarginomycin
